EC 4.2.3.181: selina-4(15),7(11)-diene synthase (BRENDA)

Protein:
- SSDG_02809 (B5HDJ6); Streptomyces pristinaespiralis, Streptomyces pristinaespiralis ATCC 25486 [Rabe 2013, Baer 2014]

Natural substrates and products:
- (2E,6E)-farnesyl diphosphate -> selina-4(15),7(11)-diene + diphosphate; Streptomyces pristinaespiralis, Streptomyces pristinaespiralis ATCC 25486 [Rabe 2013]

Substrates and products:
- (2E,6E)-farnesyl diphosphate -> selina-4(15),7(11)-diene + diphosphate; Streptomyces pristinaespiralis, Streptomyces pristinaespiralis ATCC 25486 [Baer 2014]

Crystal structure:
- structure in open and closed (ligand-bound) conformation. An induced-fit mechanism depends on an effector triad comprising the diphosphate sensor Arg178, the linker Asp181, and the effector Gly182-O. This structural motif is strictly conserved in class I terpene cyclases; Streptomyces pristinaespiralis [Baer 2014]

Cloning:
- expression in Escherichia coli; Streptomyces pristinaespiralis [Rabe 2013]

Names used:
- SSDG_02809; Streptomyces pristinaespiralis [Rabe 2013, Baer 2014]
- terpene synthase metal-binding domain-containing protein; Streptomyces pristinaespiralis [Rabe 2013]

References:
[Rabe 2013] Rabe, P.; Dickschat, J. Rapid chemical characterization of bacterial terpene synthases (2013), Angew. Chem. Int. Ed. engl., 52, 1810-1812 .
[Baer 2014] Baer, P.; Rabe, P.; Fischer, K.; Citron, C.; Klapschinski, T.; Groll, M.; Dickschat, J. Induced-fit mechanism in class i terpene cyclases (2014), Angew. Chem. Int. Ed. Engl., 53, 652-7656 .